Pathway figure: Innate immune mechanisms of mRNA vaccines
Paper: Innate immune mechanisms of mRNA vaccines. Rein Verbeke, et al. Immunity. 2022 Nov 8;55(11):1993-2005. PMC9641982, F2
Text mining of the figure suggests these Homo sapiens genes: GC, MYD88, TLR3, TLR7, TLR8, IRF3, IRF7, JAK1, STAT1, STAT2, IRF9, CXCL10, TNF, CD4, JAK2

Caption: Working model of the innate immune mechanisms that contribute to the immunogenicity and reactogenicity of mRNA-iLNP vaccines(A) Uptake of empty iLNPs by innate immune cells and other cell types is sufficient to induce local and systemic inflammation, characterized by the release of pro-inflammatory cytokines such as IL-1β and IL-6.(B) The incorporation of modified uridines and stringent IVT mRNA purification drastically lowers the recognition of IVT mRNA by TLR3/7/8 and other RNA sensors. These modifications are important to minimize the negative effects of type I IFN-stimulated RNA sensors on protein expression from the antigen-encoding mRNA and to avoid dose-limiting toxicities. The role of the MDA5-IFN-α signaling pathway in inducing CTLs to BNT162b2 in mice suggests residual type I IFN activity of the current generation of mRNA vaccines.(C) After administration of a second vaccine dose, there is a strong boost in the T cell responses, which is associated with higher IFN-γ production. The enhanced activation of myeloid cells and T cells following boosting may reflect a crosstalk between lymphocytes and myeloid cells. Abbreviations: IVT, in vitro transcribed; iLNP, ionizable lipid nanoparticle; m1Ψ, N1-methylpseudouridine; NF-κB, nuclear factor-κB; IL-1R, interleukin-1 receptor; IL-1ra, interleukin-1 receptor antagonist; MYD88, myeloid differentiation primary response protein 88; dsRNA, double-stranded RNA; MDA5, melanoma differentiation-associated protein 5; RIG-I, retinoic acid-inducible gene I; PRR, pattern recognition receptor; IRF, interferon regulatory factor; IFN-I, type I interferon; IFNAR, interferon-α/β receptor; TYK1, leukocyte receptor tyrosine kinase; JAK, janus kinase; STAT, signal transducer and activator of transcription; ISRE, interferon-sensitive response element; PKR, protein kinase R; OAS, 2’-5’-oligoadenylate synthetase; IFNGR, interferon gamma receptor; GAS, gamma interferon activation site; ISG, interferon-stimulated gene; NK, natural killer; CTL, cytotoxic T lymphocyte; Tfh, T follicular helper; GC, germinal center; TLR, toll-like receptor; CXCL10, C-X-C motif chemokine ligand 10; TNF, tumor necrosis factor.
